Kinetic measurements of one enzymatic reaction
Homo sapiens: With NAD(+) or NADP(+) as acceptor (EC 1.1.1). Source: Enzymology of a carbonyl reduction clearance pathway for the HIV integrase inhibitor, S-1360: role of human liver cytosolic aldo-keto reductases (PMID 15013815).
  forward direction; tissue liver; rate law Michaelis-Menten; pH 7, 22 °C; concentration(unknown compound) 0.2 mg/ml, Vmax 3.608e-08 mol s^-1 g^-1, Vmax/Km(S-1360) 0.02167 l g^-1 s^-1, concentration(NADPH) 0.002 M, concentration(S-1360) 4.6e-08 to 0.0001 M, Km(S-1360) 1.6e-06 M
  forward direction; tissue liver; rate law Hill Cooperativity; pH 7, 22 °C; Vmax 3.338e-08 mol s^-1 g^-1, Hill coefficient(S-1360) 2, Vmax/Km(S-1360) 0.015 l g^-1 s^-1, concentration(unknown compound) 0.2 mg/ml, concentration(NADPH) 0.002 M, S_half(S-1360) 2.2e-06 M, concentration(S-1360) 4.6e-08 to 0.0001 M

Reaction: H+ + NADPH + S-1360 <-> NADP+ + HP1 (SABIO-RK)
MetaNetX Reaction: MNXR132897